Organism: Escherichia coli K-12 MG1655
Source: RegulonDB 14.5
Location: 177001-179153, reverse strand
Promoter sequences: the transcription start is the capital letter

Genes in order:
1. mtn (b0159): 5'-methylthioadenosine/S-adenosylhomocysteine nucleosidase
2. btuF (b0158): vitamin B12 ABC transporter periplasmic binding protein
3. yadS (b0157): PF03458 family protein YadS

Transcription units:
- mtn, btuF, yadS, from promoter mtnp (sigma70), start -30 from mtn, sequence gtgccatgtcctctcccgcgtgagaaatacgcttccccgtaagcgcatggtaaactatgcCttcaaatcgggcttatcgcg. Weak evidence.
- mtn, btuF, yadS, from promoter mtnp2 (sigma38), start -30 from mtn, sequence gtgccatgtcctctcccgcgtgagaaatacgcttccccgtaagcgcatggtaaactatgcCttcaaatcgggcttatcgcg. Weak evidence.

Operon: mnt-btuF-yadS
